L-leucine degradation I

6 reactions in ModelSEED biochemistry, ordered through shared intermediates.

1. L-Leucine:2-oxoglutarate aminotransferase (rxn00806): 2-Oxoglutarate + L-Leucine <=> L-Glutamate + 4MOP. EC 2.6.1.42, 2.6.1.6, 2.6.1.67; dG'0 -0.4 +/- 0.1 kcal/mol (openTECR)
2. 4-methyl-2-oxopentanoate:NAD+ oxidoreductase (CoA-mehtylpropanoylating) (rxn01207): NAD + CoA + 4MOP <=> NADH + CO2 + Isovaleryl-CoA. EC 1.2.1.25
3. 3-methylbutanoyl-CoA:(acceptor) oxidoreductase (rxn26011): Isovaleryl-CoA + ETF-Oxidized <=> Dimethylacryloyl-CoA + ETF-Reduced. EC 1.3.8.-, 1.3.8.4
4. 3-Methylcrotonoyl-CoA:carbon-dioxide ligase (ADP-forming) (rxn02889): ATP + H2CO3 + Dimethylacryloyl-CoA <=> ADP + Phosphate + H+ + 3-Methylglutaconyl-CoA. EC 6.4.1.4; dG'0 -3.0 +/- 0.4 kcal/mol (eQuilibrator)
5. (S)-3-Hydroxy-3-methylglutaryl-CoA hydro-lyase (trans-3-methylglutaconyl-CoA-forming) (rxn01504): HMG-CoA <=> H2O + 3-Methylglutaconyl-CoA. EC 4.2.1.18; dG'0 1.6 +/- 0.5 kcal/mol (eQuilibrator)
6. (S)-3-hydroxy-3-methylglutaryl-CoA acetoacetate-lyase (acetyl-CoA-forming) (rxn00991): HMG-CoA <=> Acetyl-CoA + Acetoacetate. EC 4.1.3.4; dG'0 -2.8 +/- 0.7 kcal/mol (eQuilibrator)

Classes: L-leucine Degradation; Proteinogenic Amino Acid Degradation; Amino Acid Degradation; Degradation/Utilization/Assimilation